Prickle1: innate immunity interactions
Curated in InnateDB. Organism: Mus musculus.

Rarg interacts with Prickle1 (physical association; Prickle1 dna). chromatin immunoprecipitation assay, embryo, PMID 25251699